Organism: Xanthomonas euvesicatoria pv. vesicatoria (strain 85-10) (Xanthomonas campestris pv. vesicatoria)

Sub-pathway: formate from formaldehyde (glutathione route)
Step 1 of 3: Glutathione-dependent formaldehyde-activating enzyme, gene gfa (XCV0789), UniProt Q3BXJ3, EC 4.4.1.22
  S-(hydroxymethyl)glutathione = glutathione + formaldehyde [RHEA:22488]
  Cofactors: Zn(2+)
  Function: Catalyzes the condensation of formaldehyde and glutathione to S-hydroxymethylglutathione.
  Evidence for the pathway: by sequence model

Pathway: formaldehyde degradation (one-carbon metabolism) in Xanthomonas euvesicatoria pv. vesicatoria (strain 85-10) (Xanthomonas campestris pv. vesicatoria).
